Palmd (MGI:MGI:2148896)
GO-CAM causal activity model. Organism: Mus musculus.

Other statements:
- Palmd (located in cytoplasm) [sequence orthology: PMID 11707320]